MNXR158836: Steryl-Sulfatase

Reaction: 3,3',5'-triiodo-L-thyronine + H(+) + sulfate = 3,3',5-triiodo-L-thyronine sulfate + H2O
Mass and charge balanced.
Compounds:
- 3,3',5'-triiodo-L-thyronine (MNXM1102093; chebi:57261), C15H12I3NO4, charge 0, SMILES [NH3+][C@@H](CC1=CC(I)=C(OC2=CC(I)=C(O)C(I)=C2)C=C1)C(=O)[O-]
- H(+) (MNXM1; mnx:PROTON), H, charge 1, SMILES [H+]
- sulfate (MNXM58; chebi:16189), O4S, charge -2, SMILES O=S(=O)([O-])[O-]
- 3,3',5-triiodo-L-thyronine sulfate (MNXM730897; chebi:176511), C15H11I3NO7S, charge -1, SMILES [NH3+][C@@H](CC1=CC(I)=C(OC2=CC=C(OS(=O)(=O)[O-])C(I)=C2)C(I)=C1)C(=O)[O-]
- H2O (WATER; mnx:WATER), H2O, charge 0, SMILES [H]O[H]

The same reaction in each source database:
- BiGG HMR_6839 (Steryl-Sulfatase): H+ + Sulfate + Reverse-triiodthyronine = H2O H2O + Triiodothyronine sulfate
- VMH HMR_6839: Water + Triiodothyronine sulfate => h + sulfate + reverse-triiodthyronine
